A drug

Properties:
- Formula: C2H6O6S2. C6H8ClNS
- Exact mass: 350.9672
- Mol weight: 351.85

Efficacy:
- Sedative-hypnotic

Targets:
- GABRA1

Pathways of the targets:
- Neuroactive ligand-receptor interaction (hsa04080)
- GABAergic synapse (hsa04727)

This drug is Clomethiazole edisilate.
KEGG drug D07725
Also called: Heminevrin (TN)

Classification:
- Anatomical Therapeutic Chemical (ATC) classification > N NERVOUS SYSTEM > N05 PSYCHOLEPTICS > N05C HYPNOTICS AND SEDATIVES > N05CM Other hypnotics and sedatives > N05CM02 Clomethiazole
- Target-based classification of drugs > Ion channels > Ligand-gated ion channels > GABA (ionotropic) > GABRA1

Comment:
- ATC code: N05CM02
- Chemical structure group: DG00923

Cross-references:
- CAS: 1867-58-9
- PubChem: 51092021
- LigandBox: D07725
- NIKKAJI: J414.900I
